Organism: Desulforamulus reducens (strain ATCC BAA-1160 / DSM 100696 / MI-1) (Desulfotomaculum reducens)

Sub-pathway: AMP from ADP
Step 1 of 1: Adenylate kinase, gene adk (Dred_1718), UniProt A4J592, EC 2.7.4.3
  AMP + ATP = 2 ADP [RHEA:12973]
  Location: Cytoplasm
  Evidence for the pathway: by sequence model

Sub-pathway: AMP from adenine
Step 1 of 1: Adenine phosphoribosyltransferase, gene apt (Dred_0732), UniProt A4J2G8, EC 2.4.2.7
  AMP + diphosphate = 5-phospho-alpha-D-ribose 1-diphosphate + adenine [RHEA:16609]
  Location: Cytoplasm
  Function: Catalyzes a salvage reaction resulting in the formation of AMP, that is energically less costly than de novo synthesis.
  Evidence for the pathway: by sequence model

Pathway: AMP biosynthesis via salvage pathway (purine metabolism) in Desulforamulus reducens (strain ATCC BAA-1160 / DSM 100696 / MI-1) (Desulfotomaculum reducens).
